Activation, SCD-1 leads to Synthesis, De Novo Fatty Acid (FA)
Key event relationship 284, AOP-Wiki
Upstream event: Activation, SCD-1
Downstream event: Synthesis, De Novo Fatty Acid (FA)

Part of:
- LXR activation leading to hepatic steatosis (AOP 34)